PFAS (phosphoribosylformylglycinamidine synthase)
Signalling relations curated in SPIKE. Organism: Homo sapiens.

- Interacts with: EPB41 (Y2H) [PMID 17145710, 17353931]; VHL (Y2H) [PMID 17145710, 17353931]; HLA-B (Y2H) [PMID 17145710, 17353931]; SIL1 (IP) [PMID 17353931]; MCC (Y2H) [PMID 17145710, 17353931]; TRAF6 (Y2H) [PMID 17145710, 17353931]; TFE3 (Y2H) [PMID 17145710, 17353931]; BCAR3 (Y2H) [PMID 17145710, 17353931]; CCNA1 (Y2H) [PMID 17145710]; PHB2 (Y2H) [PMID 17145710]; TNFRSF10D (Y2H) [PMID 17145710, 17353931]; IKBKE (Y2H) [PMID 17145710, 17353931]; SGK1 (Y2H) [PMID 17145710, 17353931]